Anti-HIV Agents
Homo sapiens, Comparative Toxicogenomics Database, MeSH D019380

Anti-HIV Agents results in decreased expression of mRNA:
- CCR5, IFNG, IL13 (PMID 10202824)
